MNXR178439: RXN0-5231.c

Reaction: acetyl-CoA (MNXM1104266) + EG10873-MONOMER (MNXM511676) = MONOMER0-2811 (MNXM570876) + CoA (MNXM727276)
Not balanced or not checked.
Compounds:
- acetyl-CoA (MNXM1104266; chebi:57288), C23H34N7O17P3S, charge -4, SMILES CC(=O)SCCNC(=O)CCNC(=O)[C@H](O)C(C)(C)COP(=O)([O-])OP(=O)([O-])OC[C@H]1O[C@@H](N2C=NC3=C2N=CN=C3N)[C@H](O)[C@@H]1OP(=O)([O-])[O-]
- EG10873-MONOMER (MNXM511676; seedM:cpd29221)
- MONOMER0-2811 (MNXM570876; seedM:cpd29380)
- CoA (MNXM727276; chebi:57287), C21H32N7O16P3S, charge -4, SMILES CC(C)(COP(=O)([O-])OP(=O)([O-])OC[C@H]1O[C@@H](N2C=NC3=C2N=CN=C3N)[C@H](O)[C@@H]1OP(=O)([O-])[O-])[C@@H](O)C(=O)NCCC(=O)NCCS
EC numbers: 2.3.1.-

The same reaction in each source database:
- ModelSEED rxn28675 (RXN0-5231.c): Acetyl-CoA + EG10873-MONOMER = CoA + MONOMER0-2811
